Regulon: ExuR regulon
Organism: Bacillus licheniformis DSM 13
Source: RegPrecise 3
Regulator type: Transcription factor
Regulation mode: repressor
Size: 5 genes in 1 operons
Method: comparative genomics reconstruction; positions are relative to the first gene's start codon
Biological process: Glucuronate utilization; Galacturonate utilization
Effector: Glucuronate; Galacturonate
Regulator family: LacI
Regulator locus tag: BLi03514
Regulog: ExuR - Bacillales

Regulated operons:
Operon uxaC-exuM-exuR-uxaB-uxaA
  Sites: ATGTTAACGTTCACAT at -75 (score 5.9); TTGTTAACGTTAACAT at -43 (score 6.5)
  uxaC (BLi03516): Uronate isomerase (EC 5.3.1.12)
  exuM (BLi03515): Putative Na+:altronate/mannonate symporter
  exuR (BLi03514): Transcriptional regulator of hexuronate utilization, LacI family
  uxaB (BLi03513): Altronate oxidoreductase (EC 1.1.1.58)
  uxaA (BLi03512): Altronate hydrolase (EC 4.2.1.7)
